Organism: Talaromyces verruculosus TPU1311
Core enzymes: HR-PKS, TC (Pyr4), PT (UbiA)

Genes, in cluster order
- cdmA (BBG28480.1): 2OG-Fe(II)-dependent dioxygenase CdmA
- cdmB (BBG28481.1): major facilitator superfamily transporter CdmB
- cdmC (BBG28482.1): acetyltransferase CdmC
- cdmD (BBG28483.1): 2OG-Fe(II)-dependent dioxygenase CdmD
- cdmE (BBG28484.1): polyketide synthase CdmE
- cdmF (BBG28485.1): short-chain dehydrogenase/reductase CdmF
- cdmG (BBG28486.1): terpene cyclase CdmG
- cdmH (BBG28487.1): UbiA-like prenyltransferase CdmH
- cdmI (BBG28488.1): FAD-dependent monooxygenase CdmI
- cdmJ (BBG28489.1): cytochrome P450 monooxygenase CdmJ

References: PMID 30417647, doi:10.1021/acs.orglett.8b03268

The cluster makes chrodrimanin B (FunBGCs FBGC00018).